Cell apoptosis induced by VK2 in cancer cells
Research progress on the anticancer effects of vitamin K2. Fan Xv, et al. Oncol Lett. 2018 Jun;15(6):8926-8934. PMC5958717, Figure 2

Cell apoptosis induced by VK2 in cancer cells. VK2 induces apoptosis in cancer cells by depolarizing the mitochondrial membrane potential, followed by cytochrome c release from the mitochondria into the cytosol to form apoptosomes, which then activates caspase-3. The precise mechanism of VK2-dependent initiation of the mitochondrial apoptosis pathway of cancer cells is as follows. In HL-60 leukemia cells, VK2 and VK2-O selectively binds to the mitochondrial protein Bak. VK2-induced ROS generation prior to the induction of apoptosis possibly contributes by converting VK2 to VK2-O. In myeloma cells, VK2 activates p38 MAPK to its phosphorylated form. VK2 exposure in PA-1 ovarian cancer cells may activate JNK to phosphorylate TR3, also known as Nur77 and neuron growth factor inducible factor I-B, and increase TR3 levels in the mitochondria. The hypothesis that the release of cytochrome c from the mitochondria partly results from the acidic phospholipid CL being peroxidated by ROS is yet to be confirmed. The role of ERK in the VK2-dependent activation of caspase-3 and induction of apoptosis in hepatocellular carcinoma and pancreatic cancer cells is contradictory, so this pathway is represented with a dashed line. VK2 can inhibit ERK phosphorylation by suppressing the Ras activation and subsequently suppressing the catalysis of MEK, which causes apoptosis in HCC cells. Conversely, VK2-dependent induction of pancreatic cancer cell apoptosis is primarily associated with an increase in levels of phosphorylated ERK. In addition, VK2 stimulates the extrinsic apoptosis pathway by increasing p53 phosphorylation and then activating caspase-8 in Smmc-7721 HCC cells. Bak, Bcl-2 antagonist killer 1; Bcl-2, B-cell lymphoma 2; Bax, Bcl-2 associated X protein; CL, cardiolipin; HCC, hepatocellular carcinoma; VK2, vitamin K2; VK2-O, VK2-2,3 epoxide; ROS, reactive oxygen species; MAPK, mitogen-activated protein kinase; JNK, c-Jun N-terminal kinase; MEK, MAPK kinase; ERK, extracellular-signal-related kinase.
